Level of organisation: Cellular
Cell type: eukaryotic cell
Component: object bile (UBERON:0001970), action increased
Upstream events: Inhibition, Bile Salt Export Pump (ABCB11)
Downstream events: Activation of specific nuclear receptors, Transcriptional change; Release, Cytokine; Increase, Reactive oxygen species

Name: Bile accumulation, Pathological condition
Key event 214, AOP-Wiki

Part of:
- Cholestatic Liver Injury induced by Inhibition of the Bile Salt Export Pump (ABCB11) (AOP 27, as key event)